L-arginine degradation via AST pathway in Paraburkholderia phymatum (strain DSM 17167 / CIP 108236 / LMG 21445 / STM815) (Burkholderia phymatum)

Class: Amino-acid degradation

Sub-pathway: L-glutamate and succinate from L-arginine
Step 2 of 5: N-succinylarginine dihydrolase, gene astB (Bphy_1783), UniProt B2JCG4, EC 3.5.3.23
  N(2)-succinyl-L-arginine + 2 H2O + 2 H(+) = N(2)-succinyl-L-ornithine + 2 NH4(+) + CO2 [RHEA:19533]
  Evidence for the pathway: by sequence model
